Organism: Influenza B virus (B/Yamagata/16/1988)
EC: 3.2.1.18
Specific function: Catalyzes the removal of terminal sialic acid residues from viral and cellular glycoconjugates. Cleaves off the terminal sialic acids on the glycosylated HA during virus budding to facilitate virus release. Additionally helps virus spread through the circulation by further removing sialic acids from the cell surface. These cleavages prevent self-aggregation and ensure the efficient spread of the progeny virus from cell to cell. Otherwise, infection would be limited to one round of replication. Described as a receptor-destroying enzyme because it cleaves a terminal sialic acid from the cellular receptors. May facilitate viral invasion of the upper airways by cleaving the sialic acid moieties on the mucin of the airway epithelial cells. Likely to plays a role in the budding process through its association with lipid rafts during intracellular transport. May additionally display a raft-association independent effect on budding. Plays a role in the determination of host range restriction on replication and virulence. Sialidase activity in late endosome/lysosome traffic seems to enhance virus replication.
Domains: Neur (PF00064)

Gene Ontology
Biological process: carbohydrate metabolic process; viral budding from plasma membrane
Cellular component: integral to membrane; host cell plasma membrane; virion membrane
Molecular function: metal ion binding; exo-alpha-(2->3)-sialidase activity; exo-alpha-(2->6)-sialidase activity; exo-alpha-(2->8)-sialidase activity

References
PMID 16192481, PMID 8421908

Protein: Neuraminidase (gene NA, UniProt Q90021, HMDBP14420)